Lipoprotein biosynthesis (signal peptide cleavage) in Mycobacterium avium (strain 104)

Class: Protein modification

Member: Lipoprotein signal peptidase, gene lspA (MAV_3231), UniProt A0QHM5, EC 3.4.23.36
  Release of signal peptides from bacterial membrane prolipoproteins. Hydrolyzes -Xaa-Yaa-Zaa-|-(S,diacylglyceryl)Cys-, in which Xaa is hydrophobic (preferably Leu), and Yaa (Ala or Ser) and Zaa (Gly or Ala) have small, neutral side chains.
  Location: Cell membrane; Multi-pass membrane protein
  Evidence for the pathway: by sequence model
